microRNA: hsa-miR-3118
Species: Mus musculus
Database: miRTarBase
Content: experimentally tested microRNA to target interactions; genes are those of the organism named

Weak evidence from HITS-CLIP聽, PMID 24038734 (4):
Serpine1, Gnl1, Fem1a, Zfp106
